# AMP
Type: small molecule
Organism: Homo sapiens
Identifier: CHEBI:456215

Curated causal relations that act on it:
1. AARS1 (Alanine--tRNA ligase, cytoplasmic) up-regulates the quantity of AMP (small molecule) by chemical modification.
  Evidence (PMID 32314272; Homo sapiens): Alanyl-tRNA synthetase 1 (AARS1) gene encodes a ubiquitously expressed class II enzyme that catalyzes the attachment of alanine to the cognate tRNA. AARS1 mutations are frequently responsible for autosomal dominant Charcot-Marie-Tooth disease type 2N (CMT2N).
2. ACSM3 (Acyl-coenzyme A synthetase ACSM3, mitochondrial) up-regulates the quantity of AMP (small molecule) by chemical modification.
  Evidence (PMID 40953271; Homo sapiens): Acyl-CoA synthetase medium-chain family member 3 (ACSM3) mainly accounts for catalyzing the MCFAs to produce the corresponding acyl-CoA, which is crucial for FAO
3. ADK (Adenosine kinase) up-regulates the quantity of AMP (small molecule) by chemical modification.
  Evidence (PMID 33961946; Homo sapiens): Adenosine kinase (ADK) is the key regulator of adenosine and catalyzes the metabolism of adenosine to 5′-adenosine monophosphate. The enzyme exists in two isoforms: a long isoform (ADK-long, ADK-L) and a short isoform (ADK-short, ADK-S).
4. ADSL (Adenylosuccinate lyase) up-regulates the quantity of AMP (small molecule) by chemical modification.
  Evidence (PMID 22812634; Homo sapiens): ADSL carries out two non-sequential steps of de novo AMP synthesis, the conversion of succinylaminoimidazolecarboxamide ribonucleotide (SAICAR) and succinyladenosine monophosphate (SAMP) into aminoimidazolecarboxamide ribotide (AICAR) and adenosine monophosphate (AMP), respectively, with the concomitant release of fumarate in each case
5. APRT (Adenine phosphoribosyltransferase) up-regulates the quantity of AMP (small molecule) by chemical modification.
  Evidence (PMID 15196008; Homo sapiens): In mammals, adenine phosphoribosyltransferase (APRT, EC 2.4.2.7) is present in all tissues and provides the only known mechanism for the metabolic salvage of adenine resulting from the polyamine biosynthesis pathway or from dietary sources. Phosphoribosyltransferases (PRTases) catalyze the displacement of a PRPP α-1'-pyrophosphate through a nitrogen-containing nucleophile. The reaction products are a β-1-substituted ribose 5'-phosphate and a free pyrophosphate (PP)
6. ASNS (Asparagine synthetase [glutamine-hydrolyzing]) up-regulates the quantity of AMP (small molecule) by chemical modification.
  Evidence (PMID 29084849; Homo sapiens): Asparagine synthetase (ASNS) converts aspartate and glutamine to asparagine and glutamate in an ATP-dependent reaction. ASNS is present in most, if not all, mammalian organs, but varies widely in basal expression. Human ASNS activity is highly responsive to cellular stress, primarily by increased transcription from a single gene located on chromosome 7.
7. CARS1 (Cysteine--tRNA ligase, cytoplasmic) up-regulates the quantity of AMP (small molecule) by chemical modification.
  Evidence (PMID 11347887; Homo sapiens): Cysteinyl-tRNA synthetase catalyzes the addition of cysteine to its cognate tRNA. Here we report the isolation of a fulllength cDNA that encodes a protein of 748 amino acids. The predicted protein sequence shows considerable similarity to other eukaryotic cysteinyltRNA synthetases in the carboxylterminus. Expression of the fulllength and alternative forms of the enzyme in E. coli generated functional proteins that were active in aminoacylation of human cytoplasmic tRNA with cysteine.
8. GARS1 (Glycine--tRNA ligase) up-regulates the quantity of AMP (small molecule) by chemical modification.
  Evidence (PMID 24898252; Homo sapiens): Aminoacyl-tRNA synthetases are an ancient enzyme family that specifically charges tRNA molecules with cognate amino acids for protein synthesis. Glycyl- tRNA synthetase (GlyRS) is one of the most intriguing aminoacyl-tRNA synthetases due to its divergent quaternary structure and abnormal charging properties. . In this study we report crystal structures of wild type and mutant hGlyRS in complex with tRNA and with small substrates and describe the molecular details of enzymatic recognition of the key tRNA identity elements in the acceptor stem and the anticodon loop.
9. HARS1 (Histidine--tRNA ligase, cytoplasmic) up-regulates the quantity of AMP (small molecule) by chemical modification.
  Evidence (PMID 10430027; Homo sapiens): Histidyl-tRNA synthetase (HisRS) is responsible for the synthesis of histidyl-transfer RNA, which is essential for the incorporation of histidine into proteins. This amino acid has uniquely moderate basic properties and is an important group in many catalytic functions of enzymes.
10. Multiaminoacyl-tRNA synthetase (complex: EEF1E1, EPRS1, DARS1, IARS1, QARS1, RARS1, MARS1, AIMP1, AIMP2, KARS1, LARS1) up-regulates the quantity of AMP (small molecule) by chemical modification.
  Evidence (PMID 28271488; Homo sapiens): Aminoacyl-tRNA synthetases (AARSs) are essential enzymes that specifically aminoacylate one tRNA molecule by the cognate amino acid. In mammals, nine synthetases, those specific for amino acids Arg, Asp, Gln, Glu, Ile, Leu, Lys, Met and Pro, associate into a multi-aminoacyl-tRNA synthetase complex, an association which is believed to play a key role in the cellular organization of translation, but also in the regulation of the translational and nontranslational functions of these enzymes.
11. NARS1 (Asparagine--tRNA ligase, cytoplasmic) up-regulates the quantity of AMP (small molecule) by chemical modification.
  Evidence (PMID 32788587; Homo sapiens): Asparaginyl-tRNA synthetase1 (NARS1) is a member of the ubiquitously expressed cytoplasmic Class IIa family of tRNA synthetases required for protein translation. Asparaginyl-tRNA synthetase1 (NARS1) belongs to the class IIa family, based upon a 7 beta-strand protein structure. There are two NARS genes: NARS1 functions in the cytoplasm while NARS2 functions in mitochondria, solely responsible for asparagine tRNA charging in these locations.
12. NARS2 (Asparaginyl-tRNA synthetase) up-regulates the quantity of AMP (small molecule) by chemical modification.
  Evidence (PMID 32788587; Homo sapiens): Asparaginyl-tRNA synthetase1 (NARS1) is a member of the ubiquitously expressed cytoplasmic Class IIa family of tRNA synthetases required for protein translation. Asparaginyl-tRNA synthetase1 (NARS1) belongs to the class IIa family, based upon a 7 beta-strand protein structure. There are two NARS genes: NARS1 functions in the cytoplasm while NARS2 functions in mitochondria, solely responsible for asparagine tRNA charging in these locations.
13. Phenylalanyl-tRNA synthetase (complex: FARSB, FARSA) up-regulates the quantity of AMP (small molecule) by chemical modification.
  Evidence (PMID 20223217; Homo sapiens): Here we report crystal structure of hcPheRS complexed with phenylalanine at 3.3 Å resolution. An essential feature of hcPheRS is a novel fold formed by the N-terminal part of the α subunit, whose functional role in tRNAPhe binding and complex formation was studied by truncation mutagenesis. Phenylalanine activation and formation of Phe-tRNAPhe catalyzed by modified hcPheRS have been compared with those of the wild-type enzyme. HcPheRS is a heterotetramer built of two αβ heterodimers.
14. SARS1 (Serine--tRNA ligase, cytoplasmic) up-regulates the quantity of AMP (small molecule) by chemical modification.
  Evidence (PMID 24095058; Homo sapiens): As a member of the aminoacyl-tRNA synthetase family, seryl-tRNA synthetase (SerRS) catalyzes the aminoacylation reaction that charges serine onto its cognate tRNA for protein synthesis
15. TARS1 (Threonine--tRNA ligase 1, cytoplasmic) up-regulates the quantity of AMP (small molecule) by chemical modification.
  Evidence (PMID 25824639; Homo sapiens): Here we show, using X-ray crystal structures and functional analyses, that a single molecule of borrelidin simultaneously occupies four distinct subsites within the catalytic domain of bacterial and human ThrRSs. These include the three substrate-binding sites for amino acid, ATP and tRNA associated with aminoacylation, and a fourth 'orthogonal' subsite created as a consequence of binding.
16. VARS1 (Valine--tRNA ligase) up-regulates the quantity of AMP (small molecule) by chemical modification.
  Evidence (PMID 30755602; Homo sapiens): Aminoacyl-tRNA synthetases (ARSs) function to transfer amino acids to cognate tRNA molecules, which are required for protein translation. VARS encodes the only known valine cytoplasmic-localized aminoacyl-tRNA synthetase.
17. WARS1 (Tryptophan--tRNA ligase, cytoplasmic) up-regulates the quantity of AMP (small molecule) by chemical modification.
  Evidence (PMID 14660560; Homo sapiens): Aminoacyl-tRNA synthetases (aaRSs)1 are a family of ancient enzymes that catalyze amino acid activation by ATP and the subsequent aminoacylation to its cognate tRNA. Alternative splicing produces two forms of hTrpRS in human cells: full-length hTrpRS (residues 1-471) and mini-hTrpRS (residues 48-471)
18. YARS1 (Tyrosine--tRNA ligase, cytoplasmic) up-regulates the quantity of AMP (small molecule) by chemical modification.
  Evidence (PMID 16429158; Homo sapiens): YARS (also known as TyrRS) catalyzes the aminoacylation of tRNATyr with tyrosine by a two-step mechanism. Tyrosine is first activated by ATP to form tyrosyl-adenylate and is then transferred to tRNATyr
19. 5-phospho-α-D-ribose 1-diphosphate (small molecule) up-regulates the quantity of AMP (small molecule) as its precursor.
  Evidence (PMID 15196008; Homo sapiens): In mammals, adenine phosphoribosyltransferase (APRT, EC 2.4.2.7) is present in all tissues and provides the only known mechanism for the metabolic salvage of adenine resulting from the polyamine biosynthesis pathway or from dietary sources. Phosphoribosyltransferases (PRTases) catalyze the displacement of a PRPP α-1'-pyrophosphate through a nitrogen-containing nucleophile. The reaction products are a β-1-substituted ribose 5'-phosphate and a free pyrophosphate (PP)
20. ATP (small molecule) up-regulates the quantity of AMP (small molecule) as its precursor.
  Evidence (PMID 33961946; Homo sapiens): Adenosine kinase (ADK) is the key regulator of adenosine and catalyzes the metabolism of adenosine to 5′-adenosine monophosphate. The enzyme exists in two isoforms: a long isoform (ADK-long, ADK-L) and a short isoform (ADK-short, ADK-S).
21. L-aspartate(1-) (small molecule) up-regulates the quantity of AMP (small molecule) as its precursor.
  Evidence (PMID 29084849; Homo sapiens): Asparagine synthetase (ASNS) converts aspartate and glutamine to asparagine and glutamate in an ATP-dependent reaction. ASNS is present in most, if not all, mammalian organs, but varies widely in basal expression. Human ASNS activity is highly responsive to cellular stress, primarily by increased transcription from a single gene located on chromosome 7.
22. L-glutamine zwitterion (small molecule) up-regulates the quantity of AMP (small molecule) as its precursor.
  Evidence (PMID 29084849; Homo sapiens): Asparagine synthetase (ASNS) converts aspartate and glutamine to asparagine and glutamate in an ATP-dependent reaction. ASNS is present in most, if not all, mammalian organs, but varies widely in basal expression. Human ASNS activity is highly responsive to cellular stress, primarily by increased transcription from a single gene located on chromosome 7.
23. N(6)-(1,2-dicarboxylatoethyl)-AMP(4-) (small molecule) up-regulates the quantity of AMP (small molecule) as its precursor.
  Evidence (PMID 22812634; Homo sapiens): ADSL carries out two non-sequential steps of de novo AMP synthesis, the conversion of succinylaminoimidazolecarboxamide ribonucleotide (SAICAR) and succinyladenosine monophosphate (SAMP) into aminoimidazolecarboxamide ribotide (AICAR) and adenosine monophosphate (AMP), respectively, with the concomitant release of fumarate in each case
24. adenine (small molecule) up-regulates the quantity of AMP (small molecule) as its precursor.
  Evidence (PMID 15196008; Homo sapiens): In mammals, adenine phosphoribosyltransferase (APRT, EC 2.4.2.7) is present in all tissues and provides the only known mechanism for the metabolic salvage of adenine resulting from the polyamine biosynthesis pathway or from dietary sources. Phosphoribosyltransferases (PRTases) catalyze the displacement of a PRPP α-1'-pyrophosphate through a nitrogen-containing nucleophile. The reaction products are a β-1-substituted ribose 5'-phosphate and a free pyrophosphate (PP)
25. adenosine (small molecule) up-regulates the quantity of AMP (small molecule) as its precursor.
  Evidence (PMID 18957298; Homo sapiens): Adenosine is an endogenous inhibitor of excitatory synaptic transmission with potent anticonvulsant properties in the mammalian brain. Given adenosine's important role in modulating synaptic transmission, several mechanisms exist to regulate its extracellular availability. One of these is the intracellular enzyme adenosine kinase (ADK), which phosphorylates adenosine to AMP.
26. D-glucopyranose (small molecule) down-regulates AMP (small molecule) (indirect).
  Evidence (PMID 10409121; Homo sapiens): The activation in response to glucose removal appeared to be due to changes in the concentration of the known regulators of the cascade, i.e. Amp and atp, since ampk activation was associated with a large increase in the cellular amp.
27. ACP3 (Prostatic acid phosphatase) down-regulates the quantity of AMP (small molecule) by chemical modification.
  Evidence (PMID 18940592; in vitro): Specifically, PAP dephosphorylates extracellular adenosine monophosphate (AMP) to adenosine and activates A1-adenosine receptors in dorsal spinal cord.
28. AMPD1 (AMP deaminase 1) down-regulates the quantity of AMP (small molecule) by chemical modification.
  Evidence (PMID 26321268; Homo sapiens): AMP deaminase (AMPD; EC 3.5.4.6) catalyzes hydrolysis of the amino group from the adenine ring of AMP resulting in production of inosine 5'-monophosphate (IMP) and ammonia.
29. AMPD2 (AMP deaminase 2) down-regulates the quantity of AMP (small molecule) by chemical modification.
  Evidence (PMID 26321268; Homo sapiens): AMP deaminase (AMPD; EC 3.5.4.6) catalyzes hydrolysis of the amino group from the adenine ring of AMP resulting in production of inosine 5'-monophosphate (IMP) and ammonia.
30. AMPD3 (AMP deaminase 3) down-regulates the quantity of AMP (small molecule) by chemical modification.
  Evidence (PMID 26321268; Homo sapiens): AMP deaminase (AMPD; EC 3.5.4.6) catalyzes hydrolysis of the amino group from the adenine ring of AMP resulting in production of inosine 5'-monophosphate (IMP) and ammonia.
31. NT5E (5'-nucleotidase) down-regulates the quantity of AMP (small molecule) by chemical modification.
  Evidence (PMID 31461341; in vitro): Ecto-5'-nucleotidase [cluster of differentiation 73 (CD73)] is a ubiquitously expressed glycosylphosphatidylinositol-anchored glycoprotein that converts extracellular adenosine 5'-monophosphate to adenosine.